# Immunoglobulin delta heavy chain
Type: protein
Organism: Homo sapiens
Identifier: P0DOX3
Protein name: Immunoglobulin delta heavy chain

Targets:
Immunoglobulin delta heavy chain is a component of BCR-Dk (complex). PMID 20176268
Immunoglobulin delta heavy chain is a component of BCR-Dl (complex). PMID 20176268